Pathway figure: Networking among differentially expressed genes (DEGs) and pathways identified via GSEA
Paper: Global Down-regulation of Gene Expression Induced by Mouse Mammary Tumor Virus (MMTV) in Normal Mammary Epithelial Cells. Waqar Ahmad, et al. Viruses. 2023 May;15(5). PMC10223558, F5
Automatic matches of the figure's words to Homo sapiens gene names (unchecked): GBP6, CYP17A1, CADM1, IFIT3, SGPP2, NMUR1, PGLYRP1, PDZD2, HACD1, CRIP3, ELN, CISH, ELF5, EIF5, BAAT, MEST, FN3K, ATP12A, ACSBG1, CYP2S1, ALDH3B2, B3GNT6, CCL2, CXCL10, COL3A1, DAPK1, VIM, ICAM1, CHST5, COLGALT2, SAA2, GXYLT2, TMLHE, MGAT5B, GBGT1, AOX1, ACOT2, THEM5, NOS1, PYGM, AMPD1, TNF, MMP3, PDE7B, TNFSF15, PTPRZ1, ALDOC, HS3ST3A1, PDE9A, NR4A3, ALOX5AP, ACSM3, ALOX12, FHIT, RORC, GPD1, SELENBP1, HS6ST2, ARG1, B3GNT8, LIPK, ACSS1, ALAS2, MUC13, DGKI, XPNPEP2, ACOT11, COL8A1, CARNS1, MALL, HAO2, GCH1, PRKAA2, RPS6KA5, PDE5A, PIK3AP1, INPP5D, GUCY1B2, CHRM1, CEACAM1, IGF2, COL1A2, CBS, THBS2, ITGA10, AOC3, OGN, EGFR, LAMA3, SORD, AK8, IBSP, COL9A2, PIK3CG, NRG2, GRB10, RASAL1, CHAD, MYLK, COL6A3, KPRP, NRARP, RASGRP3, PDGFD, GGT6, GSTA3, PIGR, PTK6, GSTA4, PLA2G3, MYC, RASGRP1, NKD2, NFATC2, ANGPT2, GSTM1, BMP6, WNT5B, HHIP, WNT4, GRIN1, FOSL1, RAPGEF4, LPAR4, RAPGEF3, PLCB1, ITGAM, RGS14

Caption: Networking among differentially expressed genes (DEGs) and pathways identified via GSEA. The top 16 pathways were identified using GSEA. Cytoscape was used to create the network using an organic layout. The network comprised 211 nodes and 258 edges. All genes included in this figure showed significant up- or down-regulated changes (FC > ±2)
